Organism: Streptococcus pneumoniae SP9-BS68
Source: Abasy Atlas

Targets (1):
- CGSSp9BS68_08162, transcriptional regulator, putative

Regulon: CGSSp9BS68_05080 regulon
